ketorolac
Type: synthetic organic, approved drug

Targets:
COX-1 [PTGS1] (inhibitor, inhibition, non-selective; pIC50 4.5; human; PMID 22091869)
COX-1 [PTGS1] (inhibitor, inhibition, selective; pIC50 9.7; human; PMID 10377455)
COX-2 [PTGS2] (inhibitor, inhibition; pIC50 4.2; human; PMID 22091869)
COX-2 [PTGS2] (inhibitor, inhibition; pIC50 6.9; human; PMID 22091869)